Text mining of the figure suggests these Homo sapiens genes: GLUD1, UGDH, H6PD, CRYL1, GAD1, GAD2, ALDH5A1, ABAT, PDP1, DLAT, DLD, PDHA1, PDHA2, PDHB, PDHX, SMOX, PAOX

Caption: Response of the GABA metabolic pathway to Cd stress in duckweed. The color scale ranges from red (high expression) to blue (low expression), with changes indicated by log2 fold change values (A: WT, B: WT-Cd, C: GAD, D: GAD-Cd). The color of the arrows indicates upregulation (red) or downregulation (blue) (GAD, glutamate decarboxylase; GABA-T, γ-aminobutyrate-transaminase; SSADH, succinic semialdehyde dehydrogenase; GDH, glutamate dehydrogenase; PDH, pyrroline dehydrogenase; PAO, polyamine oxidase)
Paper: Extracellular vesicle GABA responds to cadmium stress, and GAD overexpression alleviates cadmium damage in duckweed. Zhanpeng Sun, et al. Front Plant Sci. 2025;16(NA). PMC11959025, F6
Pathway figure: Response of the GABA metabolic pathway to Cd stress in duckweed
